KRTAP5-8 (Homo sapiens): relations recorded in Comparative Toxicogenomics Database

KRTAP5-8 is affected by Lactic Acid [PMID 30851411]; benzo[a]pyrene [PMID 27901495]; cadmium atom [PMID 35301059]; copper(II) sulfate [PMID 19549813]; perfluorohexanesulfonic acid [PMID 25812627]; perfluorononanoic acid [PMID 25812627]; perfluorooctane-1-sulfonic acid [PMID 25812627]; perfluorooctanoic acid [PMID 25812627].